tspo (ZFIN:ZDB-GENE-041010-125)
GO-CAM causal activity model. Organism: Danio rerio.

Annotated activities:
- tspo acts causally upstream of or within primitive erythrocyte differentiation [PMID 19723704]
- tspo has no recorded molecular function [GO_REF:0000015]